# Saxagliptin hydrochloride
KEGG drug D10262
Also called: Onglyza (TN)

Properties
Formula: C18H25N3O2. HCl
Exact mass: 351.1714
Mol weight: 351.87

Efficacy
Antidiabetic, Dipeptidyl peptidase-4 (DPP-4) inhibitor

Targets
DPP4 (CD26)

Pathways of the targets
Protein digestion and absorption (hsa04974)

Metabolism
Enzyme: CYP3A4, CYP3A5

Class
Antidiabetic agent
DG02044  Hypoglycemic agent
DG01601  DPP-4 inhibitor
Metabolizing enzyme substrate
DG01633  CYP3A/CYP3A4 substrate
DG02913  CYP3A4 substrate
DG02925  CYP3A5 substrate

Classification
Anatomical Therapeutic Chemical (ATC) classification > A ALIMENTARY TRACT AND METABOLISM > A10 DRUGS USED IN DIABETES > A10B BLOOD GLUCOSE LOWERING DRUGS, EXCL. INSULINS > A10BH Dipeptidyl peptidase 4 (DPP-4) inhibitors > A10BH03 Saxagliptin
USP drug classification > Blood Glucose Regulators > Antidiabetic Agents > Dipeptidyl Peptidase-4 (DPP-4) Inhibitor > Saxagliptin
Drug groups > Antidiabetic agent > DG02044  Hypoglycemic agent > DG01601  DPP-4 inhibitor > DG00119  Saxagliptin
Drug groups > Metabolizing enzyme substrate > DG01633  CYP3A/CYP3A4 substrate > DG02913  CYP3A4 substrate > DG00119  Saxagliptin
Drug groups > Metabolizing enzyme substrate > DG02925  CYP3A5 substrate > DG00119  Saxagliptin
Drug classes > Antidiabetic agent > DG01601  DPP-4 inhibitor
Drug classes > Antidiabetic agent > DG02044  Hypoglycemic agent
Target-based classification of drugs > Peptidases and inhibitors > Serine peptidases > Prolyl oligopeptidase family > DPP4 (CD26)
New drug approvals in the USA [br08319.html] > New molecular entities and new therapeutic biological products
New drug approvals in Europe [br08329.html] > European public assessment reports (EPAR) authorised medicine
New drug approvals in the USA, Europe and Japan [br08328.html] > Approval dates by FDA, EMA and PMDA
Drug metabolizing enzymes and transporters [br08309.html] > Drug metabolizing enzymes

Comment
Treatment of type II diabetes mellitus and metabolic syndrome
ATC code: A10BH03
Chemical structure group: DG00119
Product (DG00119): D09753<JP/US> D10262<US>
Product (mixture): D10263<US>

Cross-references
CAS: 709031-78-7
PubChem: 163312293
